7-(deoxyadenosin-N(6)-yl)aristolactam I
Homo sapiens, Comparative Toxicogenomics Database, MeSH C077580

Interactions in context:
- CYP1A2 protein results in increased activity of 7-(deoxyadenosin-N(6)-yl)aristolactam I (PMID 15386410)
- POR protein results in increased activity of 7-(deoxyadenosin-N(6)-yl)aristolactam I (PMID 15386410)
- PTGS1 protein results in increased activity of 7-(deoxyadenosin-N(6)-yl)aristolactam I (PMID 15386410)
- Probenecid inhibits the reaction [[SLC22A11 results in increased uptake of Aristolochic Acids] which results in increased chemical synthesis of 7-(deoxyadenosin-N(6)-yl)aristolactam I] (PMID 19643159)
- [SLC22A11 results in increased uptake of Aristolochic Acids] which results in increased chemical synthesis of 7-(deoxyadenosin-N(6)-yl)aristolactam I (PMID 19643159)
- Probenecid inhibits the reaction [[SLC22A6 results in increased uptake of Aristolochic Acids] which results in increased chemical synthesis of 7-(deoxyadenosin-N(6)-yl)aristolactam I] (PMID 19643159)
- [SLC22A6 results in increased uptake of Aristolochic Acids] which results in increased chemical synthesis of 7-(deoxyadenosin-N(6)-yl)aristolactam I (PMID 19643159)
- Probenecid inhibits the reaction [[SLC22A8 results in increased uptake of Aristolochic Acids] which results in increased chemical synthesis of 7-(deoxyadenosin-N(6)-yl)aristolactam I] (PMID 19643159)
- [SLC22A8 results in increased uptake of Aristolochic Acids] which results in increased chemical synthesis of 7-(deoxyadenosin-N(6)-yl)aristolactam I (PMID 19643159)

Effects on cell and tissue processes:
- 5-methoxy-1,2-dimethyl-3-((4-nitrophenoxy)methyl)indole-4,7-dione inhibits the reaction [[aristolochic acid I results in increased cellular response to DNA damage stimulus] which results in increased abundance of 7-(deoxyadenosin-N(6)-yl)aristolactam I analog], in Urinary Bladder, Cell Line, Tumor (PMID 33938965)
- alpha-naphthoflavone inhibits the reaction [[aristolochic acid I results in increased cellular response to DNA damage stimulus] which results in increased abundance of 7-(deoxyadenosin-N(6)-yl)aristolactam I analog], in Urinary Bladder, Cell Line, Tumor (PMID 33938965)
- [aristolochic acid I results in increased cellular response to DNA damage stimulus] which results in increased abundance of 7-(deoxyadenosin-N(6)-yl)aristolactam I analog, in Urinary Bladder, Cell Line, Tumor (PMID 33938965)
- Dicumarol promotes the reaction [[aristolochic acid I results in increased cellular response to DNA damage stimulus] which results in increased abundance of 7-(deoxyadenosin-N(6)-yl)aristolactam I analog], in Urinary Bladder, Cell Line, Tumor (PMID 33938965)
- pifithrin promotes the reaction [[aristolochic acid I results in increased cellular response to DNA damage stimulus] which results in increased abundance of 7-(deoxyadenosin-N(6)-yl)aristolactam I analog], in Urinary Bladder, Cell Line, Tumor (PMID 33938965)
